Target: FAM187B
Organism: Homo sapiens
Identifier: Q17R55
Protein name: Protein FAM187B

Regulation collected from pathway and interaction resources:
- BTN2A1 (Butyrophilin subfamily 2 member A1) acts on FAM187B [Cellinker; PMID 32589946]
- EFNB1 (Ephrin-B1) acts on FAM187B [Cellinker; PMID 32589946]
- PTPRD (Receptor-type tyrosine-protein phosphatase delta) acts on FAM187B [Cellinker; PMID 32589946]
- FOXP3 (Forkhead box protein P3) regulates transcription of FAM187B [HTRIdb; PMID 20554955]

Intercellular roles and location: adhesion, cell adhesion, cell surface, intracellular, plasma membrane, plasma membrane transmembrane, transmembrane